TM9SF2: innate immunity interactions
Curated in InnateDB. Organism: Homo sapiens.

- Complex of 28 interactors (physical association). anti tag coimmunoprecipitation, epithelial cell, embryonic kidney cell line, PMID 21903422
- TM9SF2 interacts with EGR1 (physical association; TM9SF2 dna). chromatin immunoprecipitation assay, prostate cancer cell line, PMID 19032775